SIGLEC5 (sialic acid binding Ig-like lectin 5)
Signalling relations curated in SPIKE. Organism: Homo sapiens.

Interacts with: TRIP13 (IP) [PMID 16189514]